HOXA9 (homeobox A9)
Homo sapiens, CollecTRI2

Regulator class: DNA-binding transcription factor
Content: signed links from curated resources and from text mining of abstracts (ExTRI2); counts in brackets are statements of an increase or a decrease

Activated targets (66):
- LGR4 (leucine rich repeat containing G protein-coupled receptor 4): ExTRI2; PMID 32559496
- MSI2 (musashi RNA binding protein 2): ExTRI2, SIGNOR, GEREDB (3 up, 0 down); PMID 20805843, 20639863
- VEGFA (vascular endothelial growth factor A): ExTRI2 (3 up, 0 down); PMID 25031718, 22945634
- TGFB2 (transforming growth factor beta 2): ExTRI2 (4 up, 0 down); PMID 26000332, 22945634, 24332016
- EIF4E (eukaryotic translation initiation factor 4E): ExTRI2; PMID 15657436
- TRPM4 (transient receptor potential cation channel subfamily M member 4): ExTRI2; PMID 32320859
- CDH3 (cadherin 3): ExTRI2, TRRUST (3 up, 0 down); PMID 25023983
- KDR (kinase insert domain receptor): ExTRI2 (2 up, 0 down); PMID 17019814, 22944570, 15928198
- FOS (Fos proto-oncogene, AP-1 transcription factor subunit): ExTRI2; PMID 29496663
- PKNOX1 (PBX/knotted 1 homeobox 1): ExTRI2, NTNU Curated (2 up, 0 down); PMID 19620287
- ID2 (inhibitor of DNA binding 2): ExTRI2, TRRUST, GEREDB (3 up, 0 down); PMID 20565746
- ITGB3 (integrin subunit beta 3): ExTRI2 (2 up, 0 down); PMID 27340869, 24549215
- RUNX2 (RUNX family transcription factor 2): ExTRI2 (2 up, 0 down); PMID 31043660
- HOXA5 (homeobox A5): ExTRI2; PMID 26418229
- MYC (MYC proto-oncogene, bHLH transcription factor): ExTRI2 (2 up, 0 down); PMID 30536324, 23079661, 33813389
- HMGB1 (high mobility group box 1): ExTRI2; PMID 23403989
- FZD5 (frizzled class receptor 5): ExTRI2; PMID 15849172
- MMP2 (matrix metallopeptidase 2): ExTRI2; PMID 30674274
- LGR5 (leucine rich repeat containing G protein-coupled receptor 5): ExTRI2; PMID 28464221
- WNT6 (Wnt family member 6): ExTRI2; PMID 31923345
- ALCAM (activated leukocyte cell adhesion molecule): ExTRI2; PMID 28464221
- IGF1 (insulin like growth factor 1): ExTRI2, SIGNOR (3 up, 0 down); PMID 25252870, 27258906, 30674274
- ARHGEF1 (Rho guanine nucleotide exchange factor 1): TRRUST; PMID 17379095
- FGF2 (fibroblast growth factor 2): ExTRI2, NTNU Curated (4 up, 0 down); PMID 24089521, 30674274, 27340869
- ZEB1 (zinc finger E-box binding homeobox 1): ExTRI2; PMID 28969042
- PTEN (phosphatase and tensin homolog): ExTRI2; PMID 24633304
- BRCA1 (BRCA1 DNA repair associated): ExTRI2, GEREDB; PMID 20389018, 20727230
- CYBB (cytochrome b-245 beta chain): ExTRI2, NTNU Curated (7 up, 0 down); PMID 15681849, 10757811
- IGF1R (insulin like growth factor 1 receptor): ExTRI2, GEREDB (6 up, 0 down); PMID 18337761, 30674274
- IL6 (interleukin 6): ExTRI2; PMID 22945634
- MEF2D (myocyte enhancer factor 2D): ExTRI2; PMID 34597364
- LRRFIP1 (LRR binding FLII interacting protein 1): ExTRI2; PMID 33882503
- EPHB4 (EPH receptor B4): ExTRI2, HTRI (7 up, 0 down); PMID 14764452, 28292467, 30839116, 17047146, 31810288
- LIF (LIF interleukin 6 family cytokine): ExTRI2; PMID 24549215
- HOTAIR (HOX transcript antisense RNA): ExTRI2; PMID 29644006
- TIFAB (TIFA inhibitor): ExTRI2; PMID 34877491
- FZD1 (frizzled class receptor 1): ExTRI2; PMID 15849172
- CREB1 (cAMP responsive element binding protein 1): ExTRI2, NTNU Curated (2 up, 0 down); PMID 19620287
- LIN28A (lin-28 RNA binding posttranscriptional regulator A): ExTRI2; PMID 23079661
- MECP2 (methyl-CpG binding protein 2): ExTRI2; PMID 37127144
- PIM1 (Pim-1 proto-oncogene, serine/threonine kinase): ExTRI2, GOA, SIGNOR (9 up, 0 down); PMID 17327400, 17442773, 27287229, 25744718
- MECOM (MDS1 and EVI1 complex locus): ExTRI2; PMID 26418229
- CCL2 (C-C motif chemokine ligand 2): ExTRI2; PMID 26000332
- MYB (MYB proto-oncogene, transcription factor): ExTRI2, GEREDB (9 up, 0 down); PMID 20093773, 18337761, 27607579, 22829978, 29228732, 22072553, 33813389, 16507773 and 1 more
- PBX2 (PBX homeobox 2): ExTRI2; PMID 22964640
- FLT3 (fms related receptor tyrosine kinase 3): ExTRI2, NTNU Curated (13 up, 0 down); PMID 16648484, 20971928, 23772038, 36005562, 22072553, 23996689, 26418229, 27617578 and 1 more
- TGFB1 (transforming growth factor beta 1): ExTRI2 (2 up, 0 down); PMID 30674274
- SELE (selectin E): ExTRI2, TRRUST (12 up, 2 down); PMID 22269951, 17452460, 17586512, 26255015, 23403989
- HOXA7 (homeobox A7): ExTRI2 (2 up, 0 down); PMID 12082612
- ERG (ETS transcription factor ERG): ExTRI2; PMID 32730594, 22072553
- WNT10B (Wnt family member 10B): ExTRI2; PMID 15849172
- VCAM1 (vascular cell adhesion molecule 1): ExTRI2, TRRUST (3 up, 1 down); PMID 22269951, 17586512, 23403989
- BCL2 (BCL2 apoptosis regulator): ExTRI2; PMID 25762636, 24177192, 31413090, 33813389
- EDNRA (endothelin receptor type A): ExTRI2; PMID 30384975
- CDH5 (cadherin 5): ExTRI2, GEREDB; PMID 15928198, 17019814
- NOS3 (nitric oxide synthase 3): ExTRI2 (3 up, 0 down); PMID 17019814, 22944570, 15928198, 28723696
- MYCN (MYCN proto-oncogene, bHLH transcription factor): ExTRI2, TRRUST, SIGNOR (4 up, 0 down); PMID 21261500, 20339440
- SOX4 (SRY-box transcription factor 4): ExTRI2; PMID 22072553, 34310280, 20339440
- CCND1 (cyclin D1): ExTRI2; PMID 30536324
- PRMT1 (protein arginine methyltransferase 1): ExTRI2; PMID 38211335, 28978671
- ALDH1A1 (aldehyde dehydrogenase 1 family member A1): ExTRI2; PMID 28464221
- MEIS1 (Meis homeobox 1): ExTRI2, NTNU Curated (7 up, 3 down); PMID 19620287, 17442773, 19056693, 12082612, 26418229, 24022755, 28399410, 22025528
- SHOX (SHOX homeobox): ExTRI2, TRRUST; PMID 23028966
- PRMT5 (protein arginine methyltransferase 5): ExTRI2; PMID 28945229, 33424610
- CXCL12 (C-X-C motif chemokine ligand 12): ExTRI2; PMID 22945634
- LMO2 (LIM domain only 2): ExTRI2; PMID 22072553

Repressed targets (33):
- MEF2C (myocyte enhancer factor 2C): ExTRI2, SIGNOR (0 up, 5 down); PMID 21261500, 19056693
- NFKB1 (nuclear factor kappa B subunit 1): TRRUST; PMID 18068911
- NPM1 (nucleophosmin 1): ExTRI2; PMID 20233715
- BCL2L11 (BCL2 like 11): ExTRI2; PMID 20565746
- NPPB (natriuretic peptide B): ExTRI2; PMID 33424610, 31389601
- RELA (RELA proto-oncogene, NF-kB subunit): ExTRI2, TRRUST (1 up, 2 down); PMID 18068911, 31683603, 34877491
- ARIH2 (ariadne RBR E3 ubiquitin protein ligase 2): ExTRI2 (0 up, 4 down); PMID 25895533, 29459712
- HOXA10 (homeobox A10): ExTRI2; PMID 19056693
- S100A8 (S100 calcium binding protein A8): ExTRI2; PMID 36577137
- SPP1 (secreted phosphoprotein 1): ExTRI2, TFactS, NTNU Curated (1 up, 2 down); PMID 11042172, 21294585
- CDH1 (cadherin 1): ExTRI2 (2 up, 2 down); PMID 30697674, 33238593, 26586336, 28969042
- NPPA (natriuretic peptide A): ExTRI2; PMID 31389601
- SNAI2 (snail family transcriptional repressor 2): ExTRI2 (0 up, 2 down); PMID 26586336, 33238593
- CEBPA (CCAAT enhancer binding protein alpha): ExTRI2 (0 up, 6 down); PMID 31120998, 17442773
- NOTCH1 (notch receptor 1): ExTRI2; PMID 36577137
- CEBPD (CCAAT enhancer binding protein delta): ExTRI2; PMID 36577137
- PDK1 (pyruvate dehydrogenase kinase 1): ExTRI2; PMID 29662084
- CDKN1A (cyclin dependent kinase inhibitor 1A): ExTRI2; PMID 36577137
- RELB (RELB proto-oncogene, NF-kB subunit): ExTRI2; PMID 34877491
- CDKN2A (cyclin dependent kinase inhibitor 2A): ExTRI2 (0 up, 3 down); PMID 24958854, 27258906, 21624810, 23455154, 24067365, 27730210
- DKK1 (dickkopf Wnt signaling pathway inhibitor 1): ExTRI2; PMID 28812103
- HK2 (hexokinase 2): ExTRI2; PMID 29662084
- NUMB (NUMB endocytic adaptor protein): ExTRI2; PMID 20639863
- SLC2A1 (solute carrier family 2 member 1): ExTRI2; PMID 29662084
- EMX2 (empty spiracles homeobox 2): ExTRI2; PMID 24549215
- CDX4 (caudal type homeobox 4): ExTRI2 (1 up, 3 down); PMID 27258906, 25531430
- MMP9 (matrix metallopeptidase 9): ExTRI2; PMID 26586336
- ICAM1 (intercellular adhesion molecule 1): ExTRI2 (1 up, 1 down); PMID 17586512, 23403989
- GMNN (geminin DNA replication inhibitor): ExTRI2 (0 up, 5 down); PMID 23326393, 23207902
- PBX3 (PBX homeobox 3): ExTRI2 (1 up, 1 down); PMID 19056693, 30214626
- HIF1A (hypoxia inducible factor 1 subunit alpha): ExTRI2 (1 up, 1 down); PMID 26221532, 29662084
- IGFBP1 (insulin like growth factor binding protein 1): ExTRI2; PMID 24549215
- RAE1 (ribonucleic acid export 1): ExTRI2; PMID 21467841

Targets with no sign in the literature, given a positive sign by the database's default rules (25):
- ANGPT1 (angiopoietin 1): ExTRI2; PMID 20339440
- CDKN2B (cyclin dependent kinase inhibitor 2B): ExTRI2; PMID 27258906
- CDKN2D (cyclin dependent kinase inhibitor 2D): ExTRI2; PMID 21624810
- ELANE (elastase, neutrophil expressed): ExTRI2; PMID 10757811
- GSTM1 (glutathione S-transferase mu 1): ExTRI2; PMID 16507773
- HEY1 (hes related family bHLH transcription factor with YRPW motif 1): ExTRI2; PMID 20339440
- HGF (hepatocyte growth factor): ExTRI2; PMID 30674274
- HOXA13 (homeobox A13): ExTRI2; PMID 29760161
- HOXC13 (homeobox C13): ExTRI2; PMID 20650845
- IL23A (interleukin 23 subunit alpha): ExTRI2; PMID 27730210
- KCNQ1OT1 (KCNQ1 opposite strand/antisense transcript 1): ExTRI2; PMID 34850551
- KLHL41 (kelch like family member 41): ExTRI2; PMID 36266527
- L1CAM (L1 cell adhesion molecule): ExTRI2; PMID 35003395
- LIAS (lipoic acid synthetase): ExTRI2; PMID 37620966
- MCL1 (MCL1 apoptosis regulator, BCL2 family member): ExTRI2; PMID 31413090
- PLA2G4A (phospholipase A2 group IVA): ExTRI2; PMID 34502319
- PTGS2 (prostaglandin-endoperoxide synthase 2): ExTRI2; PMID 20339440
- REN (renin): ExTRI2; PMID 20339440
- SCUBE1 (signal peptide, CUB domain and EGF like domain containing 1): ExTRI2; PMID 36005562
- SHH (sonic hedgehog signaling molecule): ExTRI2; PMID 21383175
- SLC31A1 (solute carrier family 31 member 1): ExTRI2; PMID 37620966
- SPI1 (Spi-1 proto-oncogene): ExTRI2; PMID 20444872
- SYTL1 (synaptotagmin like 1): ExTRI2; PMID 27018596
- TRIB1 (tribbles pseudokinase 1): ExTRI2; PMID 32730594, 26517931
- TRPC5 (transient receptor potential cation channel subfamily C member 5): ExTRI2; PMID 34821086
